linoleate:oxygen (10S)-oxidoreductase
KEGG reaction R10577

## Equation
Linoleate + Oxygen <=> (8E,10S,12Z)-10-Hydroperoxyoctadeca-8,12-dienoate

## Compounds
* Oxygen (C00007, O2)
* Linoleate (C01595, C18H32O2)
* (8E,10S,12Z)-10-Hydroperoxyoctadeca-8,12-dienoate (C20703, C18H32O4)

## Substrate-product pairs
* Linoleate / (8E,10S,12Z)-10-Hydroperoxyoctadeca-8,12-dienoate (RC02662)

## Enzymes
* oleate 10S-lipoxygenase (EC 1.13.11.77)

## Cross-references
* RHEA: 37922
